Pathway: S-adenosylmethioninamine biosynthesis
Organism: Trypanosoma brucei brucei

Class: Amine and polyamine biosynthesis

Sub-pathway: S-adenosylmethioninamine from S-adenosyl-L-methionine
Step 1 of 1: Inactive S-adenosylmethionine decarboxylase prozyme, UniProt A5HNV6
  Function: Probably has no catalytic activity due to the loss of several residues required for processing and catalysis (PubMed:17485680). Forms a complex with S-adenosylmethionine decarboxylase AdoMetDC which is essential to activate AdoMetDC (PubMed:17485680, PubMed:18949025). Required for the biosynthesis of the polyamine spermidine (PubMed:18949025). Required for growth and survival during the bloodstream life cycle stage (PubMed:18949025).
  Evidence for the pathway: experimental (PMID:17485680, PMID:18949025)
Step 1 of 1: S-adenosylmethionine decarboxylase proenzyme, UniProt P50244, EC 4.1.1.50
  S-adenosyl-L-methionine + H(+) = S-adenosyl 3-(methylsulfanyl)propylamine + CO2 [RHEA:15981] PMID:17485680, PMID:18949025
  Cofactors: pyruvate
  Regulation: Allosterically activated by AdoMetDC prozyme. Activated by putrescine and to a lesser extent by spermidine, norspermidine and spermine. Inhibited by 5'-([(Z)-4-amino-2-butenyl]methylamino)-5'-deoxyadenosine (MDL 73811).
  Evidence for the pathway: experimental (PMID:17485680, PMID:18949025)
